MNXR192228: thiothece-474:acceptor oxidoreductase/methyltranferase (chi-ring forming)

Reaction: 2 Reduced acceptor + Okenone = Thiothece-474 + 2 Acceptor
Not balanced or not checked.
Compounds:
- Reduced acceptor (MNXM1102419; keggC:C00030)
- Okenone (MNXM12514; chebi:80417), C41H54O2, charge 0, SMILES COC(C)(C)CCC(=O)/C(C)=C/C=C/C(C)=C/C=C/C(C)=C/C=C/C=C(C)/C=C/C=C(C)/C=C/C1=C(C)C(C)=C(C)C=C1
- Thiothece-474 (MNXM7804; chebi:80416), C41H58O2, charge 0, SMILES COC(C)(C)CCC(=O)/C(C)=C/C=C/C(C)=C/C=C/C(C)=C/C=C/C=C(C)/C=C/C=C(C)/C=C/C1=C(C)CCCC1(C)C
- Acceptor (MNXM8975; keggC:C00028)
EC numbers: 1.3.99.40 (carotenoid chi-ring synthase)

The same reaction in each source database:
- KEGG R07849 (thiothece-474:acceptor oxidoreductase/methyltranferase (chi-ring forming)): Thiothece-474 + 2 Acceptor <=> Okenone + 2 Reduced acceptor
